MNXR156749: Exchange of Trans, Cis, Cis-2, 11, 14-Eicosatrienoic Acid

Reaction: Trans,Cis,Cis-2,11,14-Eicosatrienoic Acid (MNXM744696) [side 1] = Trans,Cis,Cis-2,11,14-Eicosatrienoic Acid (MNXM744696) [side 2]
Mass and charge balanced. Transport between compartments.
Compounds:
- Trans,Cis,Cis-2,11,14-Eicosatrienoic Acid (MNXM744696; biggM:eic21114tr), C20H33O2, charge -1, SMILES C/C=C/CCCCCCC/C=C/C/C=C/CCCCC(=O)[O-]

The same reaction in each source database:
- BiGG EX_eic21114tr_e (Exchange of Trans, Cis, Cis-2, 11, 14-Eicosatrienoic Acid): Trans,Cis,Cis-2,11,14-Eicosatrienoic Acid [model boundary] = Trans,Cis,Cis-2,11,14-Eicosatrienoic Acid [extracellular]
